Organism: Homo sapiens
Modification: phosphorylation

Substrates and sites (the sources may list a subunit or partner of the modifying enzyme):
- PDHA1: Ser232 [SIGNOR; PMID 7782287]; Ser293 [SIGNOR; PMID 7782287]; Ser300 [SIGNOR; PMID 7782287]

Enzyme: PDP1
Protein name: [Pyruvate dehydrogenase [acetyl-transferring]]-phosphatase 1, mitochondrial